Donepezil
Drosophila melanogaster, Comparative Toxicogenomics Database, MeSH D000077265

Donepezil results in decreased activity of protein:
- Decay, CASP9, Cat, Sod1 (PMID 36027948)
